fluoroquinolone transport system permease protein
KEGG ortholog K16905

Pathways:
  ABC transporters (map02010)

Functional classification:
  KEGG Orthology (KO) > Brite Hierarchies > Protein families: signaling and cellular processes > Transporters
  Transporters > ABC transporters, prokaryotic type > ABC-2 type and other transporters > Fluoroquinolones transporter

Genes in model organisms:
  Mycobacterium tuberculosis H37Rv: Rv2686c

Cross-references:
  TC: 3.A.1

References:
  Pasca MR et al. Rv2686c-Rv2687c-Rv2688c, an ABC fluoroquinolone efflux pump in Mycobacterium tuberculosis. Antimicrob Agents Chemother 48:3175-8 (2004) doi:10.1128/AAC.48.8.3175-3178.2004
